# RuvB-like protein 1
KEGG ortholog K04499
Symbol: RUVBL1, RVB1, INO80H
EC: 5.6.2.4

Pathways:
  ATP-dependent chromatin remodeling (map03082)
  Wnt signaling pathway (map04310)

Functional classification:
  KEGG Orthology (KO) > Brite Hierarchies > Protein families: genetic information processing > Chromosome and associated proteins
  KEGG Orthology (KO) > Brite Hierarchies > Protein families: signaling and cellular processes > Cilium and associated proteins
  Enzymes > 5. Isomerases > 5.6  Isomerases altering macromolecular conformation > 5.6.2  Enzymes altering nucleic acid conformation > 5.6.2.4  DNA 3'-5' helicase
  Chromosome and associated proteins > Eukaryotic type > Histone modification proteins > HAT complexes > TIP60 complex
  Chromosome and associated proteins > Eukaryotic type > Chromatin remodeling factors > SRCAP complex
  Chromosome and associated proteins > Eukaryotic type > Chromatin remodeling factors > INO80 complex
  Chromosome and associated proteins > Eukaryotic type > Chromatin remodeling factors > INO80 complex (yeast)
  Chromosome and associated proteins > Eukaryotic type > Chromatin remodeling factors > SWR1 complex
  Chromosome and associated proteins > Eukaryotic type > Chromatin remodeling factors > ASTRA complex
  Cilium and associated proteins > Motile cilia and associated proteins > Dynein assembly factors

Genes in model organisms:
  Homo sapiens (human): RUVBL1
  Mus musculus (house mouse): Ruvbl1
  Drosophila melanogaster (fruit fly): pont
  Caenorhabditis elegans (nematode): ruvb-1
  Saccharomyces cerevisiae (budding yeast): RVB1
  Arabidopsis thaliana (thale cress): RIN1
  Rattus norvegicus (rat): Ruvbl1
  Danio rerio (zebrafish): ruvbl1
  Schizosaccharomyces pombe (fission yeast): rvb1
  Oryza sativa japonica (Japanese rice): 4327368, 4342553

Cross-references:
  GO: 0043138

References:
  Shen X et al. A chromatin remodelling complex involved in transcription and DNA processing. Nature 406:541-4 (2000) doi:10.1038/35020123
  Gartner W et al. The ATP-dependent helicase RUVBL1/TIP49a associates with tubulin during mitosis. Cell Motil Cytoskeleton 56:79-93 (2003) doi:10.1002/cm.10136
  Puri T et al. Dodecameric structure and ATPase activity of the human TIP48/TIP49 complex. J Mol Biol 366:179-92 (2007) doi:10.1016/j.jmb.2006.11.030
